TOLLIP (toll interacting protein)
Signalling relations curated in SPIKE. Organism: Homo sapiens.

- Upstream: IRAK1 activates (+) TOLLIP by phosphorylation [Zhang 2002, PMID 11751856]
- Interacts with: XRN2 (IP) [PMID 16713569]; ZHX1 (IP) [PMID 16713569]; ATXN1 (IP) [PMID 16713569]; TLR4 (IP) [PMID 16713569]; TOLLIP [PMID 11751856]; TOLLIP [PMID 11751856]; HERPUD1 (Y2H) [PMID 20936779]; IL1R1 [PMID 10854325]; TLR2 (IP) [PMID 16713569]; TOM1 (IP) [PMID 16713569]; TOM1L1 (Y2H) [PMID 20936779]; ZBTB16 (IP) [PMID 16169070, 16713569]; CSN2 (Y2H) [PMID 20936779]; RBFOX2 (Y2H) [PMID 20936779]; DAZAP2 (IP) [PMID 16713569]; CSN1S1 (Y2H) [PMID 20936779]; FTH1 (Y2H) [PMID 20936779]; SETDB1 (IP) [PMID 16713569]; TBX3 (Y2H) [PMID 20936779]; CHD6 (Y2H) [PMID 20936779]; TOM1L2 (Y2H) [PMID 20936779]; IRAK1 (IP) [PMID 16713569]; SEPTIN1 (IP) [PMID 16713569]; BHLHE40 (Y2H) [PMID 20936779]; RBPMS (IP) [PMID 16713569]
- Interacts with: IL1RAP (IP) [PMID 10854325, 16713569]; LDB1 (IP) [PMID 16713569]; N4BP2 (Y2H) [PMID 20936779]